A drug

[Properties]
* Formula: C24H26BrN3O3
* Exact mass: 483.1158
* Mol weight: 484.38

[Efficacy]
* Nootropic, Vasodilator, alpha1-Adrenergic receptor antagonist

[Targets]
* ADRA1

[Pathways of the targets]
* Neuroactive ligand-receptor interaction (hsa04080)
* Vascular smooth muscle contraction (hsa04270)

[Class]
* Cardiovascular agent
* DG01466  Adrenergic receptor antagonist
* DG01465  alpha-Adrenergic receptor antagonist
* DG01457  alpha1-Adrenergic receptor antagonist
* Neuropsychiatric agent
* DG01964  Ergot alkaloid
* DG01963  Vasodilator, ergot alkaloid

This drug is Nicergoline (JP19/USAN/INN).
KEGG drug D01290
Also called: Sermion (TN)

[Classification]
* Anatomical Therapeutic Chemical (ATC) classification > C CARDIOVASCULAR SYSTEM > C04 PERIPHERAL VASODILATORS > C04A PERIPHERAL VASODILATORS > C04AE Ergot alkaloids > C04AE02 Nicergoline
* Therapeutic category of drugs in Japan > 2  Agents affecting individual organs > 21  Cardiovascular agents > 219  Miscellaneous > 2190  Miscellaneous
* Drug groups > Cardiovascular agent > DG01466  Adrenergic receptor antagonist > DG01465  alpha-Adrenergic receptor antagonist > DG01457  alpha1-Adrenergic receptor antagonist > DG00283  Nicergoline
* Drug groups > Neuropsychiatric agent > DG01964  Ergot alkaloid > DG01963  Vasodilator, ergot alkaloid > DG00283  Nicergoline
* Target-based classification of drugs > G Protein-coupled receptors > Rhodopsin family > Adrenaline > ADRA1
* Drugs listed in the Japanese Pharmacopoeia > Chemicals

[Comment]
* Ergot alkaloid derivative
* Therapeutic category: 2190
* ATC code: C04AE02
* Chemical structure group: DG00283
* Product (DG00283): D01290<JP>

[Cross-references]
* CAS: 27848-84-6
* PubChem: 7848353
* ChEBI: 31902
* LigandBox: D01290
* J-GLOBAL: J22.054J
